Relations of Homo sapiens GINS3 in Comparative Toxicogenomics Database, through Pathway Commons
This database curates links between chemicals and genes. Its gene-to-gene pairs are inferred by rule, often only because both genes are linked to the same chemical, so the cited papers may not show a direct effect.

GINS3 has its expression controlled by NOG [PMID 27188386].
GINS3 has its state changed by AQP7 [PMID 11972053, 32406909]; AQP9 [PMID 11972053, 19341753, 32406909]; AS3MT [PMID 28537708, 32406909]; CTSL [PMID 23968587, 32406909]; GSTO1 [PMID 16930657, 32406909]; PNP [PMID 12928150, 19248796, 32406909]; SLCO1B1 [PMID 16479312, 32406909].
GINS3 is affected by 17beta-estradiol [PMID 19167446]; 2-methylcholine [PMID 21179406]; 2-palmitoylglycerol [PMID 37199045]; Arsenic [PMID 31135185]; Copper [PMID 20971185]; Enterolactone [PMID 19167446]; Lactic Acid [PMID 30851411]; N(alpha)-methyl-L-tryptophan [PMID 31054353]; Resveratrol [PMID 19167446]; afimoxifene [PMID 21233418]; all-trans-retinoic acid [PMID 21934132, 33167477]; arsenite(3-) [PMID 32406909]; azathioprine [PMID 22623647]; benzo[a]pyrene [PMID 32234424]; benzo[a]pyrene diol epoxide I [PMID 19150397, 20382639]; calcitriol [PMID 21592394]; carbamazepine [PMID 25979313]; cisplatin [PMID 27392435, 27594783]; copper(II) sulfate [PMID 19549813]; coumestrol [PMID 19167446]; cyclosporin A [PMID 20106945, 25562108]; deguelin [PMID 33512557]; dioxygen [PMID 24236059, 26516004]; dorsomorphin [PMID 27188386]; estrogen [PMID 21233418].
GINS3 is affected by hydrogen peroxide [PMID 20044591]; leflunomide [PMID 28988120]; methyl methanesulfonate [PMID 23649840]; niclosamide [PMID 36318118]; paracetamol [PMID 22230336, 29067470, 33387578]; phenylmercury acetate [PMID 26272509, 27188386]; picoxystrobin [PMID 33512557]; piroxicam [PMID 21858171]; rotenone [PMID 33512557]; sodium arsenite [PMID 28595984, 34032870]; testosterone [PMID 21475673, 21592394]; trichostatin A [PMID 28542535]; valproic acid [PMID 25979313, 29154799]; zearalenone [PMID 19371625].
GINS3 is in a complex with G3BP1.